MNXR154567: Alginate C5 mannuronate epimerase

Reaction: Alginate 4 units of acetylated D mannuronate and one unit ofL guluronate = Polymer 5 units of D mannuronate 4 units acetylated
Not balanced or not checked.
Compounds:
- Alginate 4 units of acetylated D mannuronate and one unit ofL guluronate (MNXM1092549; biggM:algac_MG_41)
- Polymer 5 units of D mannuronate 4 units acetylated (MNXM1094042; biggM:prealgac_M4)

The same reaction in each source database:
- BiGG ALGE6 (Alginate C5 mannuronate epimerase): Alginate  4 units of acetylated D mannuronate and one unit ofL guluronate = Polymer  5 units  of D mannuronate  4 units acetylated
